urolithin B
Mus musculus, Comparative Toxicogenomics Database, MeSH C000595064

Urolithin B results in decreased expression of mRNA:
- Mmp2, Mmp9, Vegfa (PMID 39755131)

Effects on cell and tissue processes:
- urolithin B results in increased antioxidant activity, in Body Regions (PMID 39755131)
- urolithin B results in increased negative regulation of angiogenesis, in Body Regions, Blood Vessels (PMID 39755131)
- urolithin B results in increased negative regulation of lipid catabolic process, in Body Regions (PMID 39755131)
- urolithin B results in increased positive regulation of catalase activity, in Body Regions (PMID 39755131)
- urolithin B results in increased positive regulation of necrotic cell death, in Body Regions (PMID 39755131)
- urolithin B results in increased positive regulation of superoxide dismutase activity, in Body Regions (PMID 39755131)
